# SMURF2
Organism: Homo sapiens
Identifier: Q9HAU4
Protein name: E3 ubiquitin-protein ligase SMURF2

Regulation collected from pathway and interaction resources:
- SMAD7 (SMAD family member 7) activates SMURF2 [BioGRID, CancerCellMap, Cui2007, DIP, HINT, HPRD, IntAct, Lit-BM-17, NetPath, SIGNOR, SPIKE, SignaLink3, Wang; PMID 16641086, 32283253, 11163210, 20937913, 22921829, 16061177, 17719543, 27292644, 28292929, 15231748, 14722617, 15221015, 18448069, 22624557, 22773947, 23973329, 26435193, 26679521, 19352540, 21791611, 23331499]
- SMAD2 (SMAD family member 2) activates SMURF2 [BioGRID, DIP, HINT, HPRD, InnateDB, IntAct, Lit-BM-17, NetPath, SIGNOR, SPIKE; PMID 35379779, 35509688, 20937913, 11016919, 11158580, 11389444, 22045334, 15231748, 18729074, 15221015, 19122240, 19620243, 27447855]
- RNF11 (RING finger protein 11) activates SMURF2 [HINT, HPRD, InnateDB, IntAct, Lit-BM-17, SIGNOR, SPIKE; PMID 14562029, 14755250, 20676133, 28292929, 15231748, 17145710]
- TRAF4 (TNF receptor-associated factor 4) inhibits SMURF2 [HINT, HPRD, Lit-BM-17, SIGNOR, SPIKE; PMID 23973329, 35864174, 15231748, 31076633]
- TGFBR1 (TGF-beta receptor type-1) acts on SMURF2 [HPRD, NetPath, PhosphoPoint, Wang; PMID 11163210, 14722617, 15221015]
- ATM (Serine-protein kinase ATM) activates SMURF2 [PhosphoSite, SIGNOR, Sparser; PMID 33097595, 33453849]
- AIMP1 (Aminoacyl tRNA synthase complex-interacting multifunctional protein 1) activates SMURF2 [SIGNOR; PMID 18448069]
- BIRC6+RPS27A complex activates SMURF2 [SIGNOR; PMID 34199813]
- BIRC6+UBA52 complex activates SMURF2 [SIGNOR; PMID 34199813]
- BIRC6+UBB complex activates SMURF2 [SIGNOR; PMID 34199813]
- BIRC6+UBC complex activates SMURF2 [SIGNOR; PMID 34199813]
- EPHA1 (Ephrin type-A receptor 1) acts on SMURF2 [HPRD, PhosphoPoint; PMID 15761153]
- NEK6 (Serine/threonine-protein kinase Nek6) acts on SMURF2 [HPRD, PhosphoPoint; PMID 15761153]
- RPS27A+UBE2A complex activates SMURF2 [SIGNOR; PMID 34199813]
- RPS27A+UBE2B complex activates SMURF2 [SIGNOR; PMID 34199813]
- RPS27A+UBE2C complex activates SMURF2 [SIGNOR; PMID 34199813]
- RPS27A+UBE2D1 complex activates SMURF2 [SIGNOR; PMID 34199813]
- RPS27A+UBE2D2 complex activates SMURF2 [SIGNOR; PMID 34199813]
- RPS27A+UBE2D3 complex activates SMURF2 [SIGNOR; PMID 34199813]
- RPS27A+UBE2D4 complex activates SMURF2 [SIGNOR; PMID 34199813]
- RPS27A+UBE2E1 complex activates SMURF2 [SIGNOR; PMID 34199813]
- RPS27A+UBE2E2 complex activates SMURF2 [SIGNOR; PMID 34199813]
- RPS27A+UBE2E3 complex activates SMURF2 [SIGNOR; PMID 34199813]
- RPS27A+UBE2G1 complex activates SMURF2 [SIGNOR; PMID 34199813]
- RPS27A+UBE2G2 complex activates SMURF2 [SIGNOR; PMID 34199813]
- RPS27A+UBE2H complex activates SMURF2 [SIGNOR; PMID 34199813]
- RPS27A+UBE2I complex activates SMURF2 [SIGNOR; PMID 34199813]
- RPS27A+UBE2J1 complex activates SMURF2 [SIGNOR; PMID 34199813]
- RPS27A+UBE2J2 complex activates SMURF2 [SIGNOR; PMID 34199813]
- RPS27A+UBE2K complex activates SMURF2 [SIGNOR; PMID 34199813]
- RPS27A+UBE2L3 complex activates SMURF2 [SIGNOR; PMID 34199813]
- RPS27A+UBE2L5 complex activates SMURF2 [SIGNOR; PMID 34199813]
- RPS27A+UBE2L6 complex activates SMURF2 [SIGNOR; PMID 34199813]
- RPS27A+UBE2M complex activates SMURF2 [SIGNOR; PMID 34199813]
- RPS27A+UBE2N complex activates SMURF2 [SIGNOR; PMID 34199813]
- RPS27A+UBE2NL complex activates SMURF2 [SIGNOR; PMID 34199813]
- RPS27A+UBE2Q1 complex activates SMURF2 [SIGNOR; PMID 34199813]
- RPS27A+UBE2Q2 complex activates SMURF2 [SIGNOR; PMID 34199813]
- RPS27A+UBE2R2 complex activates SMURF2 [SIGNOR; PMID 34199813]
- RPS27A+UBE2S complex activates SMURF2 [SIGNOR; PMID 34199813]
- RPS27A+UBE2T complex activates SMURF2 [SIGNOR; PMID 34199813]
- RPS27A+UBE2U complex activates SMURF2 [SIGNOR; PMID 34199813]
- RPS27A+UBE2V1 complex activates SMURF2 [SIGNOR; PMID 34199813]
- RPS27A+UBE2V2 complex activates SMURF2 [SIGNOR; PMID 34199813]
- RPS27A+UBE2W complex activates SMURF2 [SIGNOR; PMID 34199813]
- RPS27A+UBE2Z complex activates SMURF2 [SIGNOR; PMID 34199813]
- TRAF2 (TNF receptor-associated factor 2) activates SMURF2 [HPRD, Wang; PMID 18671942]
- TSSK4 (Testis-specific serine/threonine-protein kinase 4) acts on SMURF2 [HPRD, PhosphoPoint; PMID 15761153]
- TTC3 (E3 ubiquitin-protein ligase TTC3) inhibits SMURF2 [SIGNOR; PMID 33718111]
- UBA52+UBE2A complex activates SMURF2 [SIGNOR; PMID 34199813]
- UBA52+UBE2B complex activates SMURF2 [SIGNOR; PMID 34199813]
- UBA52+UBE2C complex activates SMURF2 [SIGNOR; PMID 34199813]
- UBA52+UBE2D1 complex activates SMURF2 [SIGNOR; PMID 34199813]
- UBA52+UBE2D2 complex activates SMURF2 [SIGNOR; PMID 34199813]
- UBA52+UBE2D3 complex activates SMURF2 [SIGNOR; PMID 34199813]
- UBA52+UBE2D4 complex activates SMURF2 [SIGNOR; PMID 34199813]
- UBA52+UBE2E1 complex activates SMURF2 [SIGNOR; PMID 34199813]
- UBA52+UBE2E2 complex activates SMURF2 [SIGNOR; PMID 34199813]
- UBA52+UBE2E3 complex activates SMURF2 [SIGNOR; PMID 34199813]
- UBA52+UBE2G1 complex activates SMURF2 [SIGNOR; PMID 34199813]
- UBA52+UBE2G2 complex activates SMURF2 [SIGNOR; PMID 34199813]
- UBA52+UBE2H complex activates SMURF2 [SIGNOR; PMID 34199813]
- UBA52+UBE2I complex activates SMURF2 [SIGNOR; PMID 34199813]
- UBA52+UBE2J1 complex activates SMURF2 [SIGNOR; PMID 34199813]
- UBA52+UBE2J2 complex activates SMURF2 [SIGNOR; PMID 34199813]
- UBA52+UBE2K complex activates SMURF2 [SIGNOR; PMID 34199813]
- UBA52+UBE2L3 complex activates SMURF2 [SIGNOR; PMID 34199813]
- UBA52+UBE2L5 complex activates SMURF2 [SIGNOR; PMID 34199813]
- UBA52+UBE2L6 complex activates SMURF2 [SIGNOR; PMID 34199813]
- UBA52+UBE2M complex activates SMURF2 [SIGNOR; PMID 34199813]
- UBA52+UBE2N complex activates SMURF2 [SIGNOR; PMID 34199813]
- UBA52+UBE2NL complex activates SMURF2 [SIGNOR; PMID 34199813]
- UBA52+UBE2Q1 complex activates SMURF2 [SIGNOR; PMID 34199813]
- UBA52+UBE2Q2 complex activates SMURF2 [SIGNOR; PMID 34199813]
- UBA52+UBE2R2 complex activates SMURF2 [SIGNOR; PMID 34199813]
- UBA52+UBE2S complex activates SMURF2 [SIGNOR; PMID 34199813]
- UBA52+UBE2T complex activates SMURF2 [SIGNOR; PMID 34199813]
- UBA52+UBE2U complex activates SMURF2 [SIGNOR; PMID 34199813]
- UBA52+UBE2V1 complex activates SMURF2 [SIGNOR; PMID 34199813]
- UBA52+UBE2V2 complex activates SMURF2 [SIGNOR; PMID 34199813]
- UBA52+UBE2W complex activates SMURF2 [SIGNOR; PMID 34199813]
- UBA52+UBE2Z complex activates SMURF2 [SIGNOR; PMID 34199813]
- UBB+UBE2A complex activates SMURF2 [SIGNOR; PMID 34199813]
- UBB+UBE2B complex activates SMURF2 [SIGNOR; PMID 34199813]
- UBB+UBE2C complex activates SMURF2 [SIGNOR; PMID 34199813]
- UBB+UBE2D1 complex activates SMURF2 [SIGNOR; PMID 34199813]
- UBB+UBE2D2 complex activates SMURF2 [SIGNOR; PMID 34199813]
- UBB+UBE2D3 complex activates SMURF2 [SIGNOR; PMID 34199813]
- UBB+UBE2D4 complex activates SMURF2 [SIGNOR; PMID 34199813]
- UBB+UBE2E1 complex activates SMURF2 [SIGNOR; PMID 34199813]
- UBB+UBE2E2 complex activates SMURF2 [SIGNOR; PMID 34199813]
- UBB+UBE2E3 complex activates SMURF2 [SIGNOR; PMID 34199813]
- UBB+UBE2G1 complex activates SMURF2 [SIGNOR; PMID 34199813]
- UBB+UBE2G2 complex activates SMURF2 [SIGNOR; PMID 34199813]
- UBB+UBE2H complex activates SMURF2 [SIGNOR; PMID 34199813]
- UBB+UBE2I complex activates SMURF2 [SIGNOR; PMID 34199813]
- UBB+UBE2J1 complex activates SMURF2 [SIGNOR; PMID 34199813]
- UBB+UBE2J2 complex activates SMURF2 [SIGNOR; PMID 34199813]
- UBB+UBE2K complex activates SMURF2 [SIGNOR; PMID 34199813]
- UBB+UBE2L3 complex activates SMURF2 [SIGNOR; PMID 34199813]
- UBB+UBE2L5 complex activates SMURF2 [SIGNOR; PMID 34199813]
- UBB+UBE2L6 complex activates SMURF2 [SIGNOR; PMID 34199813]
- UBB+UBE2M complex activates SMURF2 [SIGNOR; PMID 34199813]
- UBB+UBE2N complex activates SMURF2 [SIGNOR; PMID 34199813]
- UBB+UBE2NL complex activates SMURF2 [SIGNOR; PMID 34199813]
- UBB+UBE2Q1 complex activates SMURF2 [SIGNOR; PMID 34199813]
- UBB+UBE2Q2 complex activates SMURF2 [SIGNOR; PMID 34199813]
- UBB+UBE2R2 complex activates SMURF2 [SIGNOR; PMID 34199813]
- UBB+UBE2S complex activates SMURF2 [SIGNOR; PMID 34199813]
- UBB+UBE2T complex activates SMURF2 [SIGNOR; PMID 34199813]
- UBB+UBE2U complex activates SMURF2 [SIGNOR; PMID 34199813]
- UBB+UBE2V1 complex activates SMURF2 [SIGNOR; PMID 34199813]
- UBB+UBE2V2 complex activates SMURF2 [SIGNOR; PMID 34199813]
- UBB+UBE2W complex activates SMURF2 [SIGNOR; PMID 34199813]
- UBB+UBE2Z complex activates SMURF2 [SIGNOR; PMID 34199813]
- UBC+UBE2A complex activates SMURF2 [SIGNOR; PMID 34199813]
- UBC+UBE2B complex activates SMURF2 [SIGNOR; PMID 34199813]
- UBC+UBE2C complex activates SMURF2 [SIGNOR; PMID 34199813]
- UBC+UBE2D1 complex activates SMURF2 [SIGNOR; PMID 34199813]
- UBC+UBE2D2 complex activates SMURF2 [SIGNOR; PMID 34199813]
- UBC+UBE2D3 complex activates SMURF2 [SIGNOR; PMID 34199813]
- UBC+UBE2D4 complex activates SMURF2 [SIGNOR; PMID 34199813]
- UBC+UBE2E1 complex activates SMURF2 [SIGNOR; PMID 34199813]
- UBC+UBE2E2 complex activates SMURF2 [SIGNOR; PMID 34199813]
- UBC+UBE2E3 complex activates SMURF2 [SIGNOR; PMID 34199813]
- UBC+UBE2G1 complex activates SMURF2 [SIGNOR; PMID 34199813]
- UBC+UBE2G2 complex activates SMURF2 [SIGNOR; PMID 34199813]
- UBC+UBE2H complex activates SMURF2 [SIGNOR; PMID 34199813]
- UBC+UBE2I complex activates SMURF2 [SIGNOR; PMID 34199813]
- UBC+UBE2J1 complex activates SMURF2 [SIGNOR; PMID 34199813]
- UBC+UBE2J2 complex activates SMURF2 [SIGNOR; PMID 34199813]
- UBC+UBE2K complex activates SMURF2 [SIGNOR; PMID 34199813]
- UBC+UBE2L3 complex activates SMURF2 [SIGNOR; PMID 34199813]
- UBC+UBE2L5 complex activates SMURF2 [SIGNOR; PMID 34199813]
- UBC+UBE2L6 complex activates SMURF2 [SIGNOR; PMID 34199813]
- UBC+UBE2M complex activates SMURF2 [SIGNOR; PMID 34199813]
- UBC+UBE2N complex activates SMURF2 [SIGNOR; PMID 34199813]
- UBC+UBE2NL complex activates SMURF2 [SIGNOR; PMID 34199813]
- UBC+UBE2Q1 complex activates SMURF2 [SIGNOR; PMID 34199813]
- UBC+UBE2Q2 complex activates SMURF2 [SIGNOR; PMID 34199813]
- UBC+UBE2R2 complex activates SMURF2 [SIGNOR; PMID 34199813]
- UBC+UBE2S complex activates SMURF2 [SIGNOR; PMID 34199813]
- UBC+UBE2T complex activates SMURF2 [SIGNOR; PMID 34199813]
- UBC+UBE2U complex activates SMURF2 [SIGNOR; PMID 34199813]
- UBC+UBE2V1 complex activates SMURF2 [SIGNOR; PMID 34199813]
- UBC+UBE2V2 complex activates SMURF2 [SIGNOR; PMID 34199813]
- UBC+UBE2W complex activates SMURF2 [SIGNOR; PMID 34199813]
- UBC+UBE2Z complex activates SMURF2 [SIGNOR; PMID 34199813]
- Signalling regulators without a cited paper, each inhibits SMURF2: FKBP1A [Wang]
- Signalling regulators without a cited paper, each activates SMURF2: TGFB1 [Wang]
- AR (Androgen receptor) regulates transcription of SMURF2 [HTRIdb; PMID 20610535]
- ZNF165 (Zinc finger protein 165) represses transcription of SMURF2 [SIGNOR; PMID 26567849]
- hsa-miR-497 targets the mRNA of SMURF2 [miRTarBase; PMID 33193708]
- hsa-miR-503 targets the mRNA of SMURF2 [miRTarBase; PMID 33872218]
- Ubiquitination at Lys119 by TRAF4 [SIGNOR; PMID 31076633]
- Phosphorylation at Ser384 by ATM [PhosphoSite, SIGNOR, Sparser; PMID 33097595, 33453849]
- Binding partners, no direction known: ABRAXAS2 [HPRD, SPIKE; PMID 15231748]; ACBD3 [HPRD, SPIKE; PMID 15231748]; ACOX3 [HPRD, SPIKE; PMID 15231748]; ARHGAP5 [HINT, HPRD, SPIKE; PMID 33961781, 15231748]; CANX [HPRD, SPIKE; PMID 15231748]; CUEDC1 [BioGRID, HINT, HPRD, IntAct, SPIKE; PMID 33099540, 33961781, 15231748]; DAB2 [HPRD, SPIKE; PMID 15231748, 16713569]; DAZAP2 [BioGRID, HINT, HPRD, Lit-BM-17, SPIKE; PMID 22070932, 15231748, 16713569]; DGCR2 [HPRD, SPIKE; PMID 15231748]; FLNB [HPRD, SPIKE; PMID 15231748]; LAPTM5 [HPRD, InnateDB, SPIKE; PMID 15231748]; NEDD4 [DIP, HINT; PMID 25438670, 33961781]; RAP1B [HPRD, SPIKE; PMID 17318188]; RHOA [BioGRID, HINT; PMID 20026602, 17719543, 21402695]; RNF111 [HPRD, SPIKE; PMID 15231748]; RPS27A [DIP, HPRD; PMID 25438670, 14755250]; SF3A2 [HPRD, SPIKE; PMID 15231748]; SMAD3 [HINT, HPRD, HuRI, InnateDB, IntAct, Lit-BM-17; PMID 11016919, 11158580, 11389444, 22045334, 18729074, 32296183, 15221015, 19122240, 23973329, 27447855]; SMAD6 [HPRD, Lit-BM-17, SPIKE, Wang; PMID 15231748, 15761153, 15221015, 24850914]; SMURF2 [BioGRID, CancerCellMap, HINT, HPRD, IntAct, Lit-BM-17, NetPath; PMID 29463679, 11163210, 16061177, 17719543, 17996703, 20858899, 25438670, 26949039, 27086113, 28292929, 28611047, 29964046, 30021006, 30587574, 31628949, 33430646, 15231748, 23973329, 14722617, 15221015]; SNRNP70 [HPRD, SPIKE; PMID 15231748]; SPART [HINT, HPRD, Lit-BM-17, SPIKE; PMID 19307600, 15231748]; TFPI2 [HPRD, SPIKE; PMID 15231748]; TMEM139 [HPRD, SPIKE; PMID 15231748]; TNPO3 [HPRD, SPIKE; PMID 15231748]; TXNIP [HPRD, SPIKE; PMID 15231748]; UBA52 [DIP, HINT; PMID 25438670]; UBB [DIP, HINT, IntAct; PMID 25438670, 14755250, 17719543, 29964046]; UBC [DIP, HINT; PMID 25438670, 17719543, 19343052, 23644597, 25723849, 28881580, 29964046, 31628949]

Intercellular roles and location: intracellular, plasma membrane
NetPath pathways: Inhibitor of differentiation (ID); Transforming growth factor beta (TGF-beta) receptor
SignaLink pathways: TGF; WNT